An enzyme

## Reaction
* (2E,6E)-farnesyl diphosphate = (+)-alpha-santalene + diphosphate

## Reactions in KEGG
* trans,trans-Farnesyl diphosphate <=> (+)-alpha-Santalene + Diphosphate (R10733)

## Substrates
* (2E,6E)-farnesyl diphosphate

## Products
* (+)-alpha-santalene; diphosphate

Name of this enzyme: alpha-santalene synthase
EC 4.2.3.82
Class: Lyases > Carbon-oxygen lyases > Acting on phosphates
Systematic name: (2E,6E)-farnesyl diphosphate lyase (cyclizing, (+)-alpha-santalene-forming)

## Comment
* The enzyme synthesizes a mixture of sesquiterpenoids from (2E,6E)-farnesyl diphosphate. As well as (+)-alpha-santalene, (-)-beta-santalene and (-)-exo-alpha-bergamotene are formed with traces of (+)-epi-beta-santalene. See EC 4.2.3.83 [(-)-beta-santalene synthase], and EC 4.2.3.81 [(-)-exo-alpha-bergamotene synthase]. cf. EC 4.2.3.50 alpha-santalene synthase [(2Z,6Z)-farnesyl diphosphate cyclizing]

## Orthologs
* alpha/beta-santalene synthase (K22035)

## History
* EC 4.2.3.82 created 2011

## References
* Jones CG et al. Sandalwood fragrance biosynthesis involves sesquiterpene synthases of both the terpene synthase (TPS)-a and TPS-b subfamilies, including santalene synthases. J Biol Chem 286:17445-54 (2011) PMID:21454632
